Organism: Homo sapiens
Source: CORUM
Cell line: in vitro
Purification: direct interaction; expression level alteration
Reference: PMID 8495559

Subunits (1):
- KCNA4 (potassium voltage-gated channel subfamily A member 4): Potassium voltage-gated channel subfamily A member 4; 4 copies

Complex: KCNA4 homotetramer
Synonyms: Kv1.4 homotetramer
Functions: voltage-gated potassium channel activity; potassium ion transport; voltage-gated potassium channel complex; potassium ion transmembrane transport
Drugs: Fampridine (4-aminopyridine) blocks KCNA4 homotetramer activity. (PMID:8495559). Fampridine interacts with KCNA4.(PMID:11901231)
